sterol 27-beta-glucosyltransferase
Rhea reaction RHEA:73843

Enzyme classification: EC 2.4.1.385, sterol 27-beta-glucosyltransferase
Equation: a 27-hydroxysterol + UDP-alpha-D-glucose = a sterol 27-beta-D-glucoside + UDP + H(+)
Left side:
- a 27-hydroxysterol [27-hydroxysterols]: CHEBI:193031; formula C26H40O3, charge 0; SMILES CC1=C(CO)C(=O)OC(C(C)C2CCC3C2CCC2C4CCCCC4CCC23)C1
- UDP-alpha-D-glucose [UDP-α-D-glucose(2−)]: CHEBI:58885; formula C15H22N2O17P2, charge -2; SMILES O=c1ccn([C@@H]2O[C@H](COP(=O)([O-])OP(=O)([O-])O[C@H]3O[C@H](CO)[C@@H](O)[C@H](O)[C@H]3O)[C@@H](O)[C@H]2O)c(=O)[nH]1
Right side:
- a sterol 27-beta-D-glucoside [sterol 27-β-D-glucosides]: CHEBI:193032; formula C32H50O8, charge 0; SMILES CC1=C(CO[C@@H]2O[C@H](CO)[C@@H](O)[C@H](O)[C@H]2O)C(=O)OC(C(C)C2CCC3C2CCC2C4CCCCC4CCC23)C1
- UDP [UDP(3−)]: CHEBI:58223; formula C9H11N2O12P2, charge -3; SMILES O=c1ccn([C@@H]2O[C@H](COP(=O)([O-])OP(=O)([O-])[O-])[C@@H](O)[C@H]2O)c(=O)[nH]1
- H(+) [hydron]: CHEBI:15378; formula H, charge 1; SMILES [H+]
Reaction SMILES (left to right): CC1=C(CO)C(=O)OC(C(C)C2CCC3C2CCC2C4CCCCC4CCC23)C1.O=C1C=CN([C@@H]2O[C@H](COP(=O)([O-])OP(=O)([O-])O[C@H]3O[C@H](CO)[C@@H](O)[C@H](O)[C@H]3O)[C@@H](O)[C@H]2O)C(=O)N1>>CC1=C(CO[C@@H]2O[C@H](CO)[C@@H](O)[C@H](O)[C@H]2O)C(=O)OC(C(C)C2CCC3C2CCC2C4CCCCC4CCC23)C1.O=C1C=CN([C@@H]2O[C@H](COP(=O)([O-])OP(=O)([O-])[O-])[C@@H](O)[C@H]2O)C(=O)N1.[H+]
Status: approved, chemically balanced.
Cross-references: MetaCyc RXN-22458
General form of 3 reaction(s):
- 17alpha-hydroxywithaferin A + UDP-alpha-D-glucose = 17alpha-sitoindoside IX + UDP + H(+) (RHEA:73847)
- 27-hydroxywithanone + UDP-alpha-D-glucose = withanone 27-O-beta-D-glucoside + UDP + H(+) (RHEA:73851)
- 5alpha,6beta,17alpha,27-tetrahydroxywithanolide + UDP-alpha-D-glucose = 5alpha,6beta,17alpha-trihydroxywithanolide 27-O-beta-D-glucoside + UDP + H(+) (RHEA:73855)

Literature: PMID:17704015
